Monobromobisphenol A (cpd09475) in ModelSEED biochemistry

formula C15H15BrO2, charge 0, mass 307.0; SMILES CC(C)(c1ccc(O)cc1)c1ccc(O)c(Br)c1; InChIKey VENULINRALIKKV-UHFFFAOYSA-N

Synonyms: 3-Monobromobisphenol A

KEGG C13623

Formed in:
- H+ + Dibromobisphenol A <=> HBr + Monobromobisphenol A (rxn04687, EC 1.97.1.-)
Consumed in:
- H+ + Monobromobisphenol A <=> HBr + Bisphenol A (rxn04688, EC 1.97.1.-)